Left side:
- 1-decanoylglycerol [1-monodecanoylglycerol]: CHEBI:75547; formula C13H26O4, charge 0; SMILES CCCCCCCCCC(=O)OCC(O)CO
- (9Z)-octadecenoyl-CoA [oleoyl-CoA(4−)]: CHEBI:57387; formula C39H64N7O17P3S, charge -4; SMILES CCCCCCCC/C=C\CCCCCCCC(=O)SCCNC(=O)CCNC(=O)[C@H](O)C(C)(C)COP(=O)([O-])OP(=O)([O-])OC[C@H]1O[C@@H](n2cnc3c(N)ncnc32)[C@H](O)[C@@H]1OP(=O)([O-])[O-]
Right side:
- 1-decanoyl-3-(9Z-octadecenoyl)-glycerol [1-decanoyl-3-oleoylglycerol]: CHEBI:197430; formula C31H58O5, charge 0; SMILES CCCCCCCC/C=C\CCCCCCCC(=O)OCC(O)COC(=O)CCCCCCCCC
- CoA [coenzyme A(4−)]: CHEBI:57287; formula C21H32N7O16P3S, charge -4; SMILES CC(C)(COP(=O)([O-])OP(=O)([O-])OC[C@H]1O[C@@H](n2cnc3c(N)ncnc32)[C@H](O)[C@@H]1OP(=O)([O-])[O-])[C@@H](O)C(=O)NCCC(=O)NCCS
Reaction SMILES (left to right): CCCCCCCCCC(=O)OCC(O)CO.CCCCCCCC/C=C\CCCCCCCC(=O)SCCNC(=O)CCNC(=O)[C@H](O)C(C)(C)COP(=O)([O-])OP(=O)([O-])OC[C@H]1O[C@@H](N2C=NC3=C2N=CN=C3N)[C@H](O)[C@@H]1OP(=O)([O-])[O-]>>CCCCCCCC/C=C\CCCCCCCC(=O)OCC(O)COC(=O)CCCCCCCCC.CC(C)(COP(=O)([O-])OP(=O)([O-])OC[C@H]1O[C@@H](N2C=NC3=C2N=CN=C3N)[C@H](O)[C@@H]1OP(=O)([O-])[O-])[C@@H](O)C(=O)NCCC(=O)NCCS
Status: approved, chemically balanced.

Enzymes curated in Swiss-Prot (2 proteins, 2 organisms):
- Homo sapiens (Human): MOGAT2, 2-acylglycerol O-acyltransferase 2 (Q3SYC2; physiological direction left-to-right; curator inference; PMID:12621063)
- Mus musculus (Mouse): Mogat2, 2-acylglycerol O-acyltransferase 2 (Q80W94; physiological direction left-to-right; by similarity)

Literature: PMID:12621063

These participants make up RHEA:77615: 1-decanoylglycerol + (9Z)-octadecenoyl-CoA = 1-decanoyl-3-(9Z-octadecenoyl)-glycerol + CoA
